Negative regulation of insulin secretion 2 (Mouse)
GO-CAM causal activity model. Organism: Mus musculus.
Gene products: Adra2a, Gnao1, Gnaz, Kcnj6, Snap25

Steps, upstream to downstream:
1. alpha2-adrenergic receptor activity, enabled by Adra2a [mutant phenotype: PMID 17992256]
   occurs in: plasma membrane
   part of: negative regulation of insulin secretion [PMID 17992256, PMID 1898674]
   small-molecule activator (+): (R)-adrenaline(1+) [PMID 1898674]; (R)-noradrenaline(1+)
   directly positively regulates (+) step 8 (G-protein beta/gamma-subunit complex molecular function inhibitor activity); step 6 (Gnao1 potassium channel activator activity); step 4 (Gnaz adenylate cyclase inhibitor activity); step 2 (Gnao1 activity)
2. activity of Gnao1 [mutant phenotype: PMID 20622165]
   part of: negative regulation of insulin secretion [PMID 20622165]
   is causally upstream of, negative effect (-) step 3 (obsolete vesicle docking involved in exocytosis) [mutant phenotype: PMID 20622165]
3. obsolete vesicle docking involved in exocytosis
   part of: insulin secretion [PMID 20622165]
4. adenylate cyclase inhibitor activity, enabled by Gnaz [mutant phenotype: PMID 18096703]
   occurs in: plasma membrane [PMID 21220323]
   part of: negative regulation of insulin secretion [PMID 18096703]
   directly negatively regulates (-) step 5 (adenylate cyclase activity) [mutant phenotype: PMID 18096703]
5. adenylate cyclase activity
   occurs in: plasma membrane
   part of: negative regulation of insulin secretion [PMID 18096703]
6. potassium channel activator activity, enabled by Gnao1 [mutant phenotype: PMID 21220323]
   occurs in: plasma membrane
   part of: negative regulation of insulin secretion [PMID 21220323]
   directly positively regulates (+) step 7 (Kcnj6 potassium channel activity) [author statement supported by traceable reference: PMID 34636409]
7. potassium channel activity, enabled by Kcnj6 [direct assay: PMID 20393461]
   occurs in: plasma membrane
   part of: negative regulation of insulin secretion [PMID 34636409]
8. molecular function inhibitor activity, enabled by G-protein beta/gamma-subunit complex
   occurs in: plasma membrane [PMID 21220323]
   part of: negative regulation of insulin secretion
   directly negatively regulates (-) step 9 (Snap25 SNAP receptor activity)
9. SNAP receptor activity, enabled by Snap25 [direct assay: PMID 12145198]
   part of: insulin secretion [PMID 20643776]
10. negative regulation of insulin secretion
   occurs in: type B pancreatic cell [PMID 17992256, PMID 1898674]
   negatively regulates (-) step 11 (insulin secretion)
11. insulin secretion
   occurs in: type B pancreatic cell